Organism: Saccharomyces cerevisiae S288C

Components:
RSC6 (Chromatin structure-remodeling complex protein RSC6, UniProt P25632)
STH1 (Nuclear protein STH1/NPS1, UniProt P32597)
NPL6 (Chromatin structure-remodeling complex subunit RSC7, UniProt P32832)
LDB7 (Chromatin structure-remodeling complex protein RSC14, UniProt P38210)
RSC30 (Chromatin structure-remodeling complex protein RSC30, UniProt P38781)
RSC8 (Chromatin structure-remodeling complex protein RSC8, UniProt P43609)
RSC1 (Chromatin structure-remodeling complex subunit RSC1, UniProt P53236)
RTT102 (Regulator of Ty1 transposition protein 102, UniProt P53330)
RSC4 (Chromatin structure-remodeling complex subunit RSC4, UniProt Q02206)
RSC9 (Chromatin structure-remodeling complex subunit RSC9, UniProt Q03124)
ARP9 (Actin-like protein ARP9, UniProt Q05123)
SFH1 (Chromatin structure-remodeling complex subunit SFH1, UniProt Q06168)
RSC3 (Chromatin structure-remodeling complex protein RSC3, UniProt Q06639)
RSC58 (Chromatin structure-remodeling complex protein RSC58, UniProt Q07979)
ARP7 (Actin-related protein 7, UniProt Q12406)
HTL1 (High temperature lethal protein 1, UniProt Q9URQ5)

EC: 3.6.4.12
Rhea reactions: RHEA:13065
Evidence: biological system reconstruction evidence based on inference from background scientific knowledge used in manual assertion (ECO:0005547)
References: PMID 12183366, PMID 31886770

Complex: RSC chromatin remodelling complex, variant RSC1
Complex Portal accession: CPX-1889
Also called: RSC complex, RSC2 form; chromatin structure remodeling complex; remodel the structure of chromatin complex

Member of the SWI/SNF family of ATP-dependent chromatin remodelers with a role in contributing to the integrity of centromeric DNA. The RSC complex is generally recruited to RNA polymerase III promoters and is specifically recruited to RNA polymerase II promoters by transcriptional activators and repressors where it is responsible for the transfer of a histone octamer from a nucleosome core particle to naked DNA. The reaction requires ATP and involves an activated RSC-nucleosome intermediate. The remodeling reaction also involves DNA translocation, DNA twist and conformational change. As a reconfigurer of centromeric and flanking nucleosomes, the RSC complex is required both for proper kinetochore function in chromosome segregation and, via a PKC1-dependent signaling pathway, for organization of the cellular cytoskeleton. It is also involved in non-homologous end joining.

Gene Ontology: chromatin remodeling (GO:0006338); RSC-type complex (GO:0016586); chromatin binding (GO:0003682); chromatin (GO:0000785); ATPase-dependent chromatin remodeler activity (GO:0140658)